Lsm2 (MGI:MGI:90676)
GO-CAM causal activity model. Organism: Mus musculus.

Annotated activities:
- Lsm2 acts causally upstream of or within mRNA catabolic process [sequence orthology: GO_REF:0000008]
- Lsm2 acts causally upstream of or within spliceosomal tri-snRNP complex assembly [sequence orthology: GO_REF:0000008]
- Lsm2 has protein binding; input Dmpk [physical interaction: PMID 8851885]
- Lsm2 has protein kinase binding [direct assay: PMID 8851885]
Other statements:
- Lsm2 (located in cytoplasm) [sequence orthology: GO_REF:0000008]
- Lsm2 (part of U4/U6 x U5 tri-snRNP complex) [sequence orthology: GO_REF:0000008]